EC 6.1.1.4: leucine-tRNA ligase (BRENDA) (part 12 of 14)
Reaction: ATP + L-leucine + tRNALeu = AMP + diphosphate + L-leucyl-tRNALeu

Subunits (continued):
- monomer (1 * 120000, chloroplastic enzyme, SDS-PAGE of denatured enzyme); Phaseolus vulgaris [Dietrich 1983]
- monomer (1 * 122000, urea-SDS-PAGE); Phaseolus vulgaris [Souciet 1982]
- monomer (1 * 128000, SDS-PAGE); Cyberlindnera jadinii [Murasugi 1975]
- monomer (1 * 130000, cytoplasmic enzyme, SDS-PAGE of denatured enzyme); Phaseolus vulgaris [Dietrich 1983]
- tetramer (enzyme exists as alpha beta dimer and as (alphabeta)2 tetramer); Aquifex aeolicus [Olieric 2006]
- tetramer (heterodimer in quartenary structure, 2 * 35000, leuS' gene product or beta-subunit, + 2 * 65000, leuS gene product or alpha-subunit, SDS-PAGE); Aquifex aeolicus [Gouda 2002a]
- tetramer (heterodimer in quartenary structure, 2 * 35000, leuS' gene product, + 2 * 65000, leuS gene product, SDS-PAGE); Aquifex aeolicus [Gouda 2002b]

Molecular weight:
- a series of molecular modeling studies including homology modeling and automated docking simulations are carried out. A 3D structure of Escherichia coli LeuRS is constructed via homology modling using the X-ray structure of Thermus thermophilus as a template because the LeuRS structure of Escherichia coli is not available from X-ray or NMR studies; Escherichia coli [Lee 2004]
- 100000 Da (1 * 100000, SDS-PAGE); Tetrahymena pyriformis [Chiu 1975]
- 100000 Da (1 * 100000, chloroplastic enzyme, SDS-PAGE); Euglena gracilis [Colas 1982]
- 100000 Da (complexed recombinant leuS' and leuS gene product, gel filtration); Aquifex aeolicus [Gouda 2002b]
- 100000 Da (complexed recombinant leuS' and leuS gene product, i.e. alpha/beta-subunit complex, gel filtration); Aquifex aeolicus [Gouda 2002a]
- 100000 Da (gel filtration); Euglena gracilis [Imbault 1981]
- 101000 Da (recombinant enzyme, gel filtration); Homo sapiens [Bullard 2000]
- 101900 Da (calculation from nucleotide sequence); Saccharomyces cerevisiae [Tzagoloff 1988]
- 102200 Da (x * 102200, isoform LeuRS1, calculated from amino acid sequence); Natrialba magadii [Fang 2014]
- 105000 Da (gel filtration); Triticum aestivum [Carias 1978]
- 107500 Da (recombinant enzyme, gel filtration); Aquifex aeolicus [Xu 2002]
- 107600 Da (electrospray mass spectrometry under native conditions); Aquifex aeolicus [Olieric 2006]
- 107600 Da (x * 107600, isoform LeuRS2, calculated from amino acid sequence); Natrialba magadii [Fang 2014]
- 108000 Da (x * 108000, calculated from amino acid sequence); Mycobacterium tuberculosis [Hu 2013]
- 113000 Da (x * 113000, calculated from sequence); Pyrococcus horikoshii [Fukunaga 2004a]
- 116000 Da (1 * 116000, SDS-PAGE); Euglena gracilis [Sarantoglou 1981]
- 116000 Da (1 * 116000, cytoplasmic enzyme, SDS-PAGE); Euglena gracilis [Colas 1982]
- 116000 Da (gel filtration); Euglena gracilis [Imbault 1981]
- 119000-120000 Da (equilibrium sedimentation method); Saccharomyces cerevisiae [Chirikjian 1973]
- 120000 Da (1 * 120000, chloroplastic enzyme, SDS-PAGE of denatured enzyme); Phaseolus vulgaris [Dietrich 1983]
- 1200000 Da (containing 9 amino acyl-tRNA synthetases specific for Glu, Pro, Ile, Leu, Gln, Lys, Arg and Asp); Cricetulus griseus [Mirande 1985]
- 1200000 Da (gel filtration, multienzyme complex); Drosophila sp. (in: flies), Cricetulus griseus [Kerjan 1994, Mirande 1985]
- 122000 Da (1 * 122000, urea-SDS-PAGE); Phaseolus vulgaris [Souciet 1982]
- 128000 Da (1 * 128000, SDS-PAGE); Cyberlindnera jadinii [Murasugi 1975]
- 129000 Da (x * 129000 + x * ?, SDS-PAGE, the 129000 MW polypeptide is a component of the high-MW aminoacyl-tRNA synthetase complex (MW 1200000, gel filtration)); Cricetulus griseus [Mirande 1985]
- 129000 Da (x * 129000, SDS-PAGE component of the high-MW multienzyme complex); Ovis aries [Cirakoglu 1985]
- 130000 Da (1 * 130000, cytoplasmic enzyme, SDS-PAGE of denatured enzyme); Phaseolus vulgaris [Dietrich 1983]
- 135000 Da (chloroplastic enzyme); Phaseolus vulgaris [Dietrich 1983]
- 135000 Da (gel filtration); Phaseolus vulgaris, Homo sapiens [Souciet 1982, Dietrich 1983, Chen 2011]
- 135000 Da (x * 135000, SDS-PAGE); Homo sapiens [Ling 2005]
- 145000 Da (disc gel electrophoresis); Cyberlindnera jadinii [Murasugi 1975]
- 150000 Da (HPLC gel filtration, component of the high-MW enzyme complex); Ovis aries [Cirakoglu 1985]
- 150000 Da (gel filtration); Cyberlindnera jadinii [Murasugi 1975]
- 200000 Da (cytoplasmic enzyme, gel filtration); Phaseolus vulgaris [Dietrich 1983]
- 33500 Da (recombinant beta-subunit, gel filtration); Aquifex aeolicus [Xu 2002]
- 34000 Da (x * 34000, N-terminal peptide after cleavage of peptide bond E292-A293, SDS-PAGE, x * 63000, C-terminal peptide after cleavage of peptide bond E292-A293, SDS-PAGE, x * 97300, recombinant wild-type enzyme, SDS-PAGE); Escherichia coli [Li 1999]
- 35000 Da (heterodimer in quartenary structure, 2 * 35000, leuS gene product or beta-subunit, + 2 * 65000, leuS gene product or alpha-subunit, SDS-PAGE); Aquifex aeolicus [Gouda 2002a]
- 35000 Da (heterodimer in quartenary structure, 2 * 35000, leuS gene product, + 2 * 65000, leuS gene product, SDS-PAGE); Aquifex aeolicus [Gouda 2002b]
- 63000 Da (2 * 63000, gel electrophoresis, after dissociation, the enzyme exhibits an equilibrium between an active dimeric form and an inactive monomeric form); Triticum aestivum [Carias 1978]
- 63000 Da (x * 34000, N-terminal peptide after cleavage of peptide bond E292-A293, SDS-PAGE, x * 63000, C-terminal peptide after cleavage of peptide bond E292-A293, SDS-PAGE, x * 97300, recombinant wild-type enzyme, SDS-PAGE); Escherichia coli [Li 1999]
- 65000 Da (heterodimer in quartenary structure, 2 * 35000, leuS gene product or beta-subunit, + 2 * 65000, leuS gene product or alpha-subunit, SDS-PAGE); Aquifex aeolicus [Gouda 2002a]
- 65000 Da (heterodimer in quartenary structure, 2 * 35000, leuS gene product, + 2 * 65000, leuS gene product, SDS-PAGE); Aquifex aeolicus [Gouda 2002b]
- 74000 Da (1 * 74000, alpha-subunit, + 1 * 33500, beta-subunit, SDS-PAGE); Aquifex aeolicus [Xu 2002]
- 90000-100000 Da (gel filtration, sucrose density gradient centrifugation); Tetrahymena pyriformis [Chiu 1975]
- 97300 Da (x * 34000, N-terminal peptide after cleavage of peptide bond E292-A293, SDS-PAGE, x * 63000, C-terminal peptide after cleavage of peptide bond E292-A293, SDS-PAGE, x * 97300, recombinant wild-type enzyme, SDS-PAGE); Escherichia coli [Li 1999]
- 98500 Da (x * 98500, recombinant enzyme, SDS-PAGE); Escherichia coli [Chen 1999]

pH optimum:
- 6-7 (mitochondrial enzyme); Tetrahymena pyriformis [Chiu 1975]
- 6-9 (little difference in activity within this range); Escherichia coli [Bergmann 1961]
- 6.8 (assay at); Aquifex aeolicus [Ma 2006]
- 7-7.5 (assay at); Escherichia coli, Homo sapiens [Lue 2007]
- 7-8 (cytoplasmic enzyme); Tetrahymena pyriformis [Chiu 1975]
- 7.4 (aminoacylation assay at); Escherichia coli [Tang 2002]
- 7.5 (assay at); Cricetulus griseus, Haloferax volcanii, Escherichia coli, Saccharomyces cerevisiae, Thermus thermophilus, Pyrococcus horikoshii, Methanothermobacter thermautotrophicus, Aquifex aeolicus, Homo sapiens [Nathanson 2000, Soma 1999, Lincecum 2003, Zhai 2007, Fukunaga 2007, Vu 2007, Betha 2007, Hsu 2006, Karkhanis 2006, Praetorius-Ibba 2007, Zhu 2007, Mascarenhas 2008, Yao 2008a, Hsu 2008, Zhou 2010a, Yan 2015, Kumar 2015, Dulic 2018]
- 7.5 (in cacodylate(K+) buffer or HEPES buffer); Saccharomyces cerevisiae [Chirikjian 1973]
- 7.6 (ATP-diphosphate exchange assay at); Escherichia coli [Tang 2002]
- 7.6 (assay at); Homo sapiens [Bullard 2000, Chen 2011]
- 7.6 (assay at, with HstRNALeu); Giardia intestinalis [Zhou 2010b]
- 7.8; Aquifex aeolicus [Xu 2002]
- 7.8 (ATP-diphosphate exchange assay at); Escherichia coli [Li 1999]
- 7.8 (assay at); Escherichia coli, Aquifex aeolicus, Trypanosoma brucei, Homo sapiens, Mesomycoplasma mobile, Pyrococcus horikoshii [Chen 2000, Chen 2001, Du 2003, Yao 2008b, Ding 2011, Yan 2015]
- 7.9 (assay at); Aquifex aeolicus [Gouda 2002a]
- 8; Cyberlindnera jadinii, Euglena gracilis [Murasugi 1975, Imbault 1981]
- 8 (aminoacylation assay at); Escherichia coli [Li 1999]
- 8 (assay at); Homo sapiens, Mycobacterium tuberculosis [Gudzera 2016]
- 8.2; Mycobacterium tuberculosis [Hu 2013]
- 8.2 (assay at); Giardia intestinalis [Zhou 2008, Zhou 2010a]
- 8.2 (assay at, with GltRNALeu); Giardia intestinalis [Zhou 2010b]
- 8.5 (cytoplasmic enzyme); Phaseolus vulgaris [Dietrich 1983]
- 9; Phaseolus vulgaris [Souciet 1982]
- 9 (chloroplastic enzyme); Phaseolus vulgaris [Dietrich 1983]
- 9 (in Tris-HCl or Bis-Tris-propane-HCl, the activity decreases obviously at pH 8.0 or below); Natrialba magadii [Fang 2014]
- 9.5 (in CHES-KOH, the activity decreases obviously at pH 8.0 or below); Natrialba magadii [Fang 2014]

pH range:
- 6-9 (little difference in activity within this range); Escherichia coli [Bergmann 1961]

Temperature optimum:
- assay carried out at room temperature; Escherichia coli, Saccharomyces cerevisiae [Hsu 2008]
- 20 °C (mitochondrial enzyme); Tetrahymena pyriformis [Chiu 1975]
- 22 °C (assay at room temperature); Methanothermobacter thermautotrophicus [Praetorius-Ibba 2007]
- 25 °C (assay at with the minihelix); Aquifex aeolicus [Zhu 2007]
- 30 °C; Mycobacterium tuberculosis [Hu 2013]
- 30 °C (assay at); Homo sapiens, Saccharomyces cerevisiae, Mesomycoplasma mobile, Escherichia coli [Yao 2008a, Yan 2015, Kumar 2015]
- 33-37 °C; Saccharomyces cerevisiae [Chirikjian 1973]
- 35 °C (cytoplasmic enzyme); Tetrahymena pyriformis [Chiu 1975]
- 37 °C (assay at); Escherichia coli, Homo sapiens, Cricetulus griseus, Haloferax volcanii, Pyrococcus horikoshii, Saccharomyces cerevisiae, Aquifex aeolicus, Giardia intestinalis, Trypanosoma brucei, Mycobacterium tuberculosis [Li 1999, Chen 2000, Chen 2001, Tang 2002, Bullard 2000, Nathanson 2000, Soma 1999, Du 2003, Yao 2003, Lue 2007, Fukunaga 2007, Vu 2007, Betha 2007, Hsu 2006, Karkhanis 2006, Zhu 2007, Zhou 2008, Ding 2011, Chen 2011, Yan 2015, Gudzera 2016, Dulic 2018]
- 37 °C (assay at, with HstRNALeu); Giardia intestinalis [Zhou 2010b]
- 37-65 °C (broad temperature optimum); Aquifex aeolicus [Ma 2006]
- 45 °C (assay at); Giardia intestinalis [Zhou 2010a]
- 45 °C (assay at, with GltRNALeu); Giardia intestinalis [Zhou 2010b]
- 65 °C (assay at); Aquifex aeolicus, Pyrococcus horikoshii [Yao 2008b, Zhou 2010a, Yan 2015]
- 65 °C (misformation assay at); Pyrococcus horikoshii [Fukunaga 2007]
- 70 °C; Aquifex aeolicus [Xu 2002]

Temperature range:
- 20-40 °C (20°C: about 30% of maximal activity, 40°C: about 85% of maximal activity, cytoplasmic enzyme); Tetrahymena pyriformis [Chiu 1975]
- 37-65 °C; Pyrococcus horikoshii [Fukunaga 2007]
- 5-40 °C (5°C: about 35% of maximal activity, 40°C: about 45% of maximal activity, mitochondrial enzyme); Tetrahymena pyriformis [Chiu 1975]

Thermal stability:
- 30 °C (half-life: 4.5 min, in absence of 2-mercaptoethanol); Cyberlindnera jadinii [Murasugi 1975]
- 40 °C (2.5 min, 90% loss of activity of mitochondrial enzyme, 5-10 min, 90% loss of cytoplasmic enzyme); Tetrahymena pyriformis [Chiu 1975]
- 45 °C (rapid inactivation); Saccharomyces cerevisiae [Chirikjian 1973]
- 49.5 °C (50% inactivation, heating of 0.5°C per minute starting at 30°C, mutant A293D); Escherichia coli [Chen 2001]
- 54 °C (50% inactivation, heating of 0.5°C per minute starting at 30°C, wild-type enzyme and mutants A293F, A293G, A293R); Escherichia coli [Chen 2001]
- 55 °C (50% inactivation, heating of 0.5°C per minute starting at 30°C, mutants A293I and A293Y); Escherichia coli [Chen 2001]
- 65 °C (stable up to under optimal conditions); Aquifex aeolicus [Xu 2002]
- 75 °C (30 min, stable); Aquifex aeolicus [Xu 2002]

Stability:
- 20-30% loss of activity after 1 cycle of freezing and thawing; Euglena gracilis [Colas 1982]
- bovine serum albumin stabilizes; Neurospora crassa [Airas 1986b]
- DTT stabilizes; Saccharomyces cerevisiae, Neurospora crassa [Chirikjian 1973, Airas 1986b]
- extremely unstable in absence of 2-mercaptoethanol; Cyberlindnera jadinii [Murasugi 1975]
- stability is lower with decreasing protein concentration; Euglena gracilis [Colas 1982]
- unstable in the absence of sulfhydryl containing compound; Escherichia coli [Bergmann 1961]

Storage:
- -20°C; Drosophila sp. (in: flies) [Kerjan 1994]
- -20°C, 10 mg/ml of enzyme, 1 month, partial cleavage of the enzyme into peptides of 63 and 34 kDA occurs, loss of 30% aminoacylation activity; Escherichia coli [Li 1999]
- -20°C, 50% glycerol, stable for 2-3 years; Neurospora crassa [Airas 1986b]
- -20°C, 50% glycerol, stable for at least 3 months; Tetrahymena pyriformis [Chiu 1975]
- -20°C, 50% glycerol, stable for several weeks; Phaseolus vulgaris [Dietrich 1983]
- -90°C; Saccharomyces cerevisiae [Chirikjian 1973]
- 15°C, 0.1% Triton X-100, stable for several months; Ovis aries [Cirakoglu 1985]
- 4°C, 50 mM potassium phosphate buffer, pH 7.0, 1 mM MgCl2, 0.002 mM L-leucine, 100 mM NaCl, 15% v/v 1,2-propanediol, stable for several weeks; Euglena gracilis [Colas 1982]

Crystal structure:
- cocrystallizations with each of the tRNALeu isoacceptors are attempted. Cocrystals are obtained by the hanging-drop vapour-diffusion method, but only when the tRNALeu isoacceptor with the anticodon CAA is used. Electrophoretic analyses reveals that the crystals contain both leucyl-tRNA synthetase and tRNALeu, suggesting that they are LeuRS-tRNALeu complex crystals. A data set diffracting to 3.3 A resolution is collected from a single crystal at 100 K. The crystal belongs to the orthorhombic space group P2(1)2(1)2, with unit-cell parameters a = 118.18, b = 120.55, c = 231.13 A; Pyrococcus horikoshii [Fukunaga 2004b]
- construction of a structural model of the completely solvated leucyl-tRNA synthetase complexed with valyl-tRNALeu; Thermus thermophilus [Hagiwara 2009]
- crystal and cocrystal structures for LeuRS, IleRS, and ValRS suggests that the CP1 domain rotates via its flexible beta-strand linkers relative to the main body along various steps in the enzymes reaction pathway. Computational analysis suggested that the end of the N-terminal beta-strand acted as a hinge. A molecular hinge might specifically direct movement of the CP1 domain relative to the main body; Escherichia coli [Mascarenhas 2008]
- crystal growth in presence of mercuric chloride, soaking of the crystals in solution containing 0.6 mM of the non-hydrolyzable substrate analogue norvaline-AMS for 1 month, or cocrystallization of enzyme and norvaline-AMS, X-ray diffraction structure determinationat 2.0-2.2 A resolution and analysis; Thermus thermophilus [Lincecum 2003]
- crystal structure of editing domain of Escherichia coli LeuRS in both apo form and complexes with methionine and isoleucine at 2.0 A, 2.4 A, and 3.2 A resolution, hanging drop vapour diffusion method; Escherichia coli [Liu 2006]
- crystal structure of leucyl-tRNA synthetase complexed with tRNALeu in the post-transfer-editing conformation, crystals of the complex are grown at 20°C by hanging drop vapour diffusion; Thermus thermophilus [Tukalo 2005]
- crystallization of enzyme alone or in complex with leucine or leucyl-adenylate analogue, and crystallization of selenomethionine-enzyme, hanging-drop vapour-diffusion method with ammonium sulfate as precipitant, X-ray diffraction structure determination at 1.9-6 A resolution; Thermus thermophilus [Yaremchuk 2000]
- enzyme LeuRS mutant T252A in a complex with tRNALeu and leucyl-adenylate sulphamoyl analogue (Leu-AMS), both positioned in the synthetic active site, and Leu2AA located in the editing domain, X-ray diffraction structure determination and analysis at resolution, replacement using structure PDB ID 4AQ7, modeling; Escherichia coli [Dulic 2018]
- hanging drop vapor diffusion method, using 0.1 M bis-Tris (pH 5.5), 0.6 M ammonium acetate, and 20% (w/v) PEG3350 at 4°C; Mesomycoplasma mobile [Li 2013]
- hanging-drop vapour-diffusion method using ammonium sulfate as a precipitant. The crystals belong to the rhombohedral space group R3, with unit-cell parameters a = b = 186.20, c = 91.43 A, alpha = beta = 90, gamma = 120°. The asymmetric unit contains one molecule of LeuRS, with a corresponding crystal volume per protein weight of 3.2 A3 Da(-1) and a solvent content of 60.7%. A data set diffracting to 2.2 A resolution is collected from a single crystal at -173°C. Selenomethionine-substituted protein crystals are prepared in order to solve the structure by the SAD phasing method; Pyrococcus horikoshii [Fukunaga 2004a]
- hanging-drop vapour-diffusion method, resolution 2.1 A, C-terminally truncated LeuRS (amino acids 1-810), crystals belong to the Rhombohedral space group R3, with unit-cell parameters a = b = 186.23 A, c = 91.45 A, alpha = beta = 90°, gamma = 120° for the native form and a = b = 185.8 A, c = 91.19 A, alpha = beta = 90°, and gamma = 120° for the SeMet crystal; Pyrococcus horikoshii [Fukunaga 2005]
- structure at 2.2 A resolution of the editing domain in complex with compound AN3018, i.e.6-(ethylamino)-5-fluorobenzo[c][1,2]oxaborol-1(3H)-ol, using AMP as a surrogate for the 3' adenosine of tRNAleu. Comparison with the structure of the human enzyme; Candida albicans [Seiradake 2009]
- structure of the selenomethionine-labeled CP1 domain to 3.25 A, comparison with the structure of Candida albicans enzyme; Homo sapiens [Seiradake 2009]

References:
[Carias 1978] Carias, J.R.; Mouricout, M.; Quintard, B.; Thomes, J.C.; Julien, R. Leucyl-tRNA and arginyl-tRNA synthetases of wheat germ. Inactivation and ribosome effects (1978), Eur. J. Biochem., 87, 583-590.
[Kerjan 1994] Kerjan, P.; Cerini, C.; Semeriva, M.; Mirande, M. The multienzyme complex containing nine aminoacyl-tRNA synthetases is ubiquitous from Drosophila to mammals (1994), Biochim. Biophys. Acta, 1199, 293-297.
[Chirikjian 1973] Chirikjian, J.G.; Kanagalingam, K.; Lau, E.; Fresco, J.R. Purification and properties of leucyl-tRNA synthetase from bakers' yeast (1973), J. Biol. Chem., 248, 1074-1079.
[Murasugi 1975] Murasugi, A.; Hayashi, H. Purification and properties of leucyl-tRNA synthetase from Candida utilis (1975), Eur. J. Biochem., 57, 169-175.
[Chiu 1975] Chiu, A.O.S.; Suyama, Y. The absence of structural relationship between mitochondrial and cytoplasmic leucyl-tRNA synthetases from Tetrahymena pyriformis (1975), Arch. Biochem. Biophys., 171, 43-54.
[Imbault 1981] Imbault, P.; Colas, B.; Sarantoglou, V.; Boulanger, Y.; Weil, J.H. Chloroplast leucyl-tRNA synthetase from Euglena gracilis. Purification, kinetic analysis, and structural characterization (1981), Biochemistry, 20, 5855-5859.
[Sarantoglou 1981] Sarantoglou, V.; Imbault, P.; Weil, J.H. Purification of Euglena gracilis cytoplasmic leucyl tRNA synthetase (1981), Plant Sci. Lett., 22, 291-297.
[Colas 1982] Colas, B.; Imbault, P.; Sarantoglou, V.; Boulanger, Y.; Weil, J.H. Chloroplastic and cytoplasmic valyl- and leucyl-tRNA synthetases from Euglena gracilis. Comparative study of their structural properties (1982), Biochim. Biophys. Acta, 697, 71-77.
[Souciet 1982] Souciet, G.; Dietrich, A.; Colas, B.; Razafimahatratra, P.; Weil, J.H. Purification and properties of chloroplast leucyl-tRNA synthetase from a higher plant. Phaseolus vulgaris (1982), J. Biol. Chem., 257, 9598-9604.
[Dietrich 1983] Dietrich, A.; Souciet, G.; Colas, B.; Weil, J.H. Phaseolus vulgaris cytoplasmic leucyl-tRNA synthetase. Purification and comparison of its catalytic, structural, and immunological properties with those of the chloroplastic enzyme (1983), J. Biol. Chem., 258, 12386-12393.
[Mirande 1985] Mirande, M.; Le Corre, D.; Waller, J.P. A complex from cultured Chinese hamster ovary cells containing nine aminoacyl-tRNA synthetases. Thermolabile leucyl-tRNA synthetase from the tsH1 mutant cell line is an integral component of this complex (1985), Eur. J. Biochem., 147, 281-289.
[Cirakoglu 1985] Cirakoglu, B.; Waller, J.P. Leucyl-tRNA and lysyl-tRNA synthetases, derived from the high-Mr complex of sheep liver, are hydrophobic proteins (1985), Eur. J. Biochem., 151, 101-110.
[Airas 1986b] Airas, R.K.; Schischkoff, J.; Cramer, F. Biochemical comparison of the Neurospora crassa wild-type and the temperature-sensitive leucine-auxotroph mutant leu-5 (1986), Eur. J. Biochem., 158, 51-56.
[Tzagoloff 1988] Tzagoloff, A.; Akai, A.; Kurkulos, M.; Repetto, B. Homology of yeast mitochondrial leucyl-tRNA synthetase and isoleucyl- and methionyl-tRNA synthetases of Escherichia coli (1988), J. Biol. Chem., 263, 850-856.
[Bergmann 1961] Bergmann, F.H.; Berg, P.; Dieckmann, M. The Enzymic synthesis of amino acyl derivatives of ribonucleic acid. II. The preparation of leucyl-, valyl-, isoleucyl-, and methionyl ribonucleic acid synthetases from Escherichia coli (1961), J. Biol. Chem., 236, 1735-1740.
[Yaremchuk 2000] Yaremchuk, A.; Cusack, S.; Gudzera, O.; Grotli, M.; Tukalo, M. Crystallization and preliminary crystallographic analysis of Thermus thermophilus leucyl-tRNA synthetase and its complexes with leucine and a non-hydrolysable leucyl-adenylate analogue (2000), Acta Crystallogr. Sect. D, 56, 667-669.
[Gouda 2002a] Gouda, M.; Yokogawa, T.; Nishikawa, K. The beta-subunit of Aquifex aeolicus leucyltRNA synthetase is responsible for cognate tRNA recognition (2002), Biochem. Biophys. Res. Commun., 297, 950-955.
[Li 1999] Li, T.; Guo, N.; Xia, X.; Wang, E.D.; Wang, Y.L. The peptide bond between E292-A293 of Escherichia coli leucyl-tRNA synthetase is essential for its activity (1999), Biochemistry, 38, 13063-13069.
[Chen 2000] Chen, J.F.; Guo, N.N.; Li, T.; Wang, E.D.; Wang, Y.L. CP1 domain in Escherichia coli leucyl-tRNA synthetase is crucial for its editing function (2000), Biochemistry, 39, 6726-6731.
[Chen 2001] Chen, J.F.; Li, T.; Wang, E.D.; Wang, Y.L. Effect of alanine-293 replacement on the activity, ATP binding, and editing of Escherichia coli leucyl-tRNA synthetase (2001), Biochemistry, 40, 1144-1149.
[Tang 2002] Tang, Y.; Tirrell, D.A. Attenuation of the editing activity of the Escherichia coli leucyl-tRNA synthetase allows incorporation of novel amino acids into proteins in vivo (2002), Biochemistry, 41, 10635-10645.
[Bullard 2000] Bullard, J.M.; Cai, Y.C.; Spremulli, L.L. Expression and characterization of the human mitochondrial leucyl-tRNA synthetase (2000), Biochim. Biophys. Acta, 1490, 245-258.
[Gouda 2002b] Gouda, M.; Yokogawa, T.; Asahara, H.; Nishikawa, K. Leucyl-tRNA synthetase from the extreme thermophile Aquifex aeolicus has a heterodimeric quaternary structure (2002), FEBS Lett., 518, 139-143.
[Nathanson 2000] Nathanson, L.; Deutscher, M.P. Active aminoacyl-tRNA synthetases are present in nuclei as a high molecular weight multienzyme complex (2000), J. Biol. Chem., 275, 31559-31562.
[Xu 2002] Xu, M.G.; Chen, J.F.; Martin, F.; Zhao, M.W.; Eriani, G.; Wang, E.D. Leucyl-tRNA synthetase consisting of two subunits from hyperthermophilic bacteria Aquifex aeolicus (2002), J. Biol. Chem., 277, 41590-41596.
[Soma 1999] Soma, A.; Uchiyama, K.; Sakamoto, T.; Maeda, M.; Himeno, H. Unique recognition style of tRNA(Leu) by Haloferax volcanii leucyl-tRNA synthetase (1999), J. Mol. Biol., 293, 1029-1038.
[Du 2003] Du, X.; Wang, E.D. E292 is important for the aminoacylation activity of Escherichia coli leucyl-tRNA synthetase (2003), J. Protein Chem., 22, 71-76.
[Lincecum 2003] Lincecum, T.L., Jr.; Tukalo, M.; Yaremchuk, A.; Mursinna, R.S.; Williams, A.M.; Sproat, B.S.; Van Den Eynde, W.; Link, A.; Van Calenbergh, S.; Grotli, M.; Martinis, S.A.; Cusack, S. Structural and mechanistic basis of pre- and posttransfer editing by leucyl-tRNA synthetase (2003), Mol. Cell, 11, 951-963.
[Chen 1999] Chen, J.; Li, Y.; Wang, E.; Wang, Y. High-level expression and single-step purification of leucyl-tRNA synthetase from Escherichia coli (1999), Protein Expr. Purif., 15, 115-120.
[Yao 2003] Yao, Y.N.; Wang, L.; Wu, X.F.; Wang, E.D. Human mitochondrial leucyl-tRNA synthetase with high activity produced from Escherichia coli (2003), Protein Expr. Purif., 30, 112-116.
[Liu 2006] Liu, Y.; Liao, J.; Zhu, B.; Wang, E.; Ding, J. Crystal structures of the editing domain of E. coli leucyl-tRNA synthetase and its complexes with methionine and isoleucine reveal a lock-and-key mechanism for amino acid discrimination (2006), Biochem. J., 394, 399-407.
[Ling 2005] Ling, C.; Yao, Y.N.; Zheng, Y.G.; Wei, H.; Wang, L.; Wu, X.F.; Wang, E.D. The C-terminal appended domain of human cytosolic leucyl-tRNA synthetase is indispensable in its interaction with arginyl-tRNA synthetase in the multi-tRNA synthetase complex (2005), J. Biol. Chem., 280, 34755-34763.
[Fukunaga 2005] Fukunaga, R.; Yokoyama, S. Crystal structure of leucyl-tRNA synthetase from the archaeon Pyrococcus horikoshii reveals a novel editing domain orientation (2005), J. Mol. Biol., 346, 57-71.
[Tukalo 2005] Tukalo, M.; Yaremchuk, A.; Fukunaga, R.; Yokoyama, S.; Cusack, S. The crystal structure of leucyl-tRNA synthetase complexed with tRNALeu in the post-transfer-editing conformation (2005), Nat. Struct. Mol. Biol., 12, 923-930.
[Olieric 2006] Olieric, N.; Bey, G.; Nierengarten, H.; Wang, E.D.; Moras, D.; Eriani, G.; Cavarelli, J. Expression, purification, and characterization of a new heterotetramer structure of leucyl-tRNA synthetase from Aquifex aeolicus in Escherichia coli (2006), Protein Expr. Purif., 47, 1-9.
[Lee 2004] Lee, K.W.; Briggs, J.M. Molecular modeling study of the editing active site of Escherichia coli leucyl-tRNA synthetase: two amino acid binding sites in the editing domain (2004), Proteins, 54, 693-704.
[Ma 2006] Ma, J.J.; Zhao, M.W.; Wang, E.D. Split leucine-specific domain of leucyl-tRNA synthetase from the hyperthermophilic bacterium Aquifex aeolicus (2006), Biochemistry, 45, 14809-14816.
[Zhai 2007] Zhai, Y.; Nawaz, M.H.; Lee, K.W.; Kirkbride, E.; Briggs, J.M.; Martinis, S.A. Modulation of substrate specificity within the amino acid editing site of leucyl-tRNA synthetase (2007), Biochemistry, 46, 3331-3337.
[Lue 2007] Lue, S.W.; Kelley, S.O. A single residue in leucyl-tRNA synthetase affecting amino acid specificity and tRNA aminoacylation (2007), Biochemistry, 46, 4466-4472.
[Fukunaga 2007] Fukunaga, R.; Yokoyama, S. The C-terminal domain of the archaeal leucyl-tRNA synthetase prevents misediting of isoleucyl-tRNA(Ile) (2007), Biochemistry, 46, 4985-4996.
[Vu 2007] Vu, M.T.; Martinis, S.A. A unique insert of leucyl-tRNA synthetase is required for aminoacylation and not amino acid editing (2007), Biochemistry, 46, 5170-5176.
[Betha 2007] Betha, A.K.; Williams, A.M.; Martinis, S.A. Isolated CP1 domain of Escherichia coli leucyl-tRNA synthetase is dependent on flanking hinge motifs for amino acid editing activity (2007), Biochemistry, 46, 6258-6267.
[Hsu 2006] Hsu, J.L.; Rho, S.B.; Vannella, K.M.; Martinis, S.A. Functional divergence of a unique C-terminal domain of leucyl-tRNA synthetase to accommodate its splicing and aminoacylation roles (2006), J. Biol. Chem., 281, 23075-23082.
[Karkhanis 2006] Karkhanis, V.A.; Boniecki, M.T.; Poruri, K.; Martinis, S.A. A viable amino acid editing activity in the leucyl-tRNA synthetase CP1-splicing domain is not required in the yeast mitochondria (2006), J. Biol. Chem., 281, 33217-33225.
[Praetorius-Ibba 2007] Praetorius-Ibba, M.; Hausmann, C.D.; Paras, M.; Rogers, T.E.; Ibba, M. Functional association between three archaeal aminoacyl-tRNA synthetases (2007), J. Biol. Chem., 282, 3680-3687.
[Zhu 2007] Zhu, B.; Zhao, M.W.; Eriani, G.; Wang, E.D. A present-day aminoacyl-tRNA synthetase with ancestral editing properties (2007), RNA, 13, 15-21.
[Mascarenhas 2008] Mascarenhas, A.P.; Martinis, S.A. Functional segregation of a predicted hinge site within the beta-strand linkers of Escherichia coli leucyl-tRNA synthetase (2008), Biochemistry, 47, 4808-4816.
[Yao 2008a] Yao, P.; Zhou, X.L.; He, R.; Xue, M.Q.; Zheng, Y.G.; Wang, Y.F.; Wang, E.D. Unique residues crucial for optimal editing in yeast cytoplasmic Leucyl-tRNA synthetase are revealed by using a novel knockout yeast strain (2008), J. Biol. Chem., 283, 22591-22600.
[Zhou 2008] Zhou, X.L.; Zhu, B.; Wang, E.D. The CP2 domain of leucyl-tRNA synthetase is crucial for amino acid activation and post-transfer editing (2008), J. Biol. Chem., 283, 36608-36616.
[Hsu 2008] Hsu, J.L.; Martinis, S.A. A flexible peptide tether controls accessibility of a unique C-terminal RNA-binding domain in Leucyl-tRNA synthetases (2008), J. Mol. Biol., 376, 482-491.
[Yao 2008b] Yao, P.; Zhu, B.; Jaeger, S.; Eriani, G.; Wang, E.D. Recognition of tRNALeu by Aquifex aeolicus leucyl-tRNA synthetase during the aminoacylation and editing steps (2008), Nucleic Acids Res., 36, 2728-2738.
[Hagiwara 2009] Hagiwara, Y.; Nureki, O.; Tateno, M. Structural modelling of the complex of leucyl-tRNA synthetase and mis-aminoacylated tRNALeu (2009), FEBS Lett., 583, 825-830.
[Seiradake 2009] Seiradake, E.; Mao, W.; Hernandez, V.; Baker, S.J.; Plattner, J.J.; Alley, M.R.; Cusack, S. Crystal structures of the human and fungal cytosolic Leucyl-tRNA synthetase editing domains: A structural basis for the rational design of antifungal benzoxaboroles (2009), J. Mol. Biol., 390, 196-207.
[Zhou 2010a] Zhou, X.L.; Wang, M.; Tan, M.; Huang, Q.; Eriani, G.; Wang, E.D. Functional characterization of leucine-specific domain 1 from eukaryal and archaeal leucyl-tRNA synthetases (2010), Biochem. J., 429, 505-513.
[Zhou 2010b] Zhou, X.L.; Tan, M.; Wang, M.; Chen, X.; Wang, E.D. Post-transfer editing by a eukaryotic leucyl-tRNA synthetase resistant to the broad-spectrum drug AN2690 (2010), Biochem. J., 430, 325-333.
[Ding 2011] Ding, D.; Meng, Q.; Gao, G.; Zhao, Y.; Wang, Q.; Nare, B.; Jacobs, R.; Rock, F.; Alley, M.R.; Plattner, J.J.; Chen, G.; Li, D.; Zhou, H. Design, synthesis, and structure-activity relationship of Trypanosoma brucei leucyl-tRNA synthetase inhibitors as antitrypanosomal agents (2011), J. Med. Chem., 54, 1276-1287.
[Chen 2011] Chen, X.; Ma, J.J.; Tan, M.; Yao, P.; Hu, Q.H.; Eriani, G.; Wang, E.D. Modular pathways for editing non-cognate amino acids by human cytoplasmic leucyl-tRNA synthetase (2011), Nucleic Acids Res., 39, 235-247.
[Fukunaga 2004a] Fukunaga, R.; Yokoyama, S. Crystallization and preliminary X-ray crystallographic study of leucyl-tRNA synthetase from the archaeon Pyrococcus horikoshii (2004), Acta Crystallogr. Sect. D, 60, 1916-1918.
[Fukunaga 2004b] Fukunaga, R.; Ishitani, R.; Nureki, O.; Yokoyama, S. Crystallization of leucyl-tRNA synthetase complexed with tRNALeu from the archaeon Pyrococcus horikoshii (2004), Acta Crystallogr. Sect. F, 61, 30-32.
[Hu 2013] Hu, Q.H.; Huang, Q.; Wang, E.D. Crucial role of the C-terminal domain of Mycobacterium tuberculosis leucyl-tRNA synthetase in aminoacylation and editing (2013), Nucleic Acids Res., 41, 1859-1872.
[Fang 2014] Fang, Z.P.; Wang, M.; Ruan, Z.R.; Tan, M.; Liu, R.J.; Zhou, M.; Zhou, X.L.; Wang, E.D. Coexistence of bacterial leucyl-tRNA synthetases with archaeal tRNA binding domains that distinguish tRNALeu in the archaeal mode (2014), Nucleic Acids Res., 42, 5109-5124.
[Li 2013] Li, L.; Palencia, A.; Lukk, T.; Li, Z.; Luthey-Schulten, Z.A.; Cusack, S.; Martinis, S.A.; Boniecki, M.T. Leucyl-tRNA synthetase editing domain functions as a molecular rheostat to control codon ambiguity in Mycoplasma pathogens (2013), Proc. Natl. Acad. Sci. USA, 110, 3817-3822.
[Yan 2015] Yan, W.; Ye, Q.; Tan, M.; Chen, X.; Eriani, G.; Wang, E.D. Modulation of aminoacylation and editing properties of leucyl-tRNA synthetase by a conserved structural module (2015), J. Biol. Chem., 290, 12256-12267 .
[Gudzera 2016] Gudzera, O.I.; Golub, A.G.; Bdzhola, V.G.; Volynets, G.P.; Kovalenko, O.P.; Boyarshin, K.S.; Yaremchuk, A.D.; Protopopov, M.V.; Yarmoluk, S.M.; Tukalo, M.A. Identification of Mycobacterium tuberculosis leucyl-tRNA synthetase (LeuRS) inhibitors among the derivatives of 5-phenylamino-2H-[1,2,4]triazin-3-one (2016), J. Enzyme Inhib. Med. Chem., 31, 201-207 .
[Kumar 2015] Kumar, M.; Kumar, S.A.; Dimkovikj, A.; Baykal, L.N.; Banton, M.J.; Outlaw, M.M.; Polivka, K.E.; Hellmann-Whitaker, R.A. Zinc is the molecular switch that controls the catalytic cycle of bacterial leucyl-tRNA synthetase (2015), J. Inorg. Biochem., 142, 59-67 .
[Dulic 2018] Dulic, M.; Cvetesic, N.; Zivkovic, I.; Palencia, A.; Cusack, S.; Bertosa, B.; Gruic-Sovulj, I. Kinetic origin of substrate specificity in post-transfer editing by leucyl-tRNA synthetase (2018), J. Mol. Biol., 430, 1-16 .